Category: PARTINGTON X-LINKED MENTAL RETARDATION SYNDROME
Organism: Homo sapiens
Source: DisGeNet, disease

Members (2):
ARX, POLA1